MNXR206014: reaction in the MetaNetX namespace

Reaction: losartan-2-N-beta-D-glucuronide (MNXM127424) [side 1] = losartan-2-N-beta-D-glucuronide (MNXM127424) [side 2]
Mass and charge balanced. Transport between compartments.
Compounds:
- losartan-2-N-beta-D-glucuronide (MNXM127424; chebi:149507), C28H30ClN6O7, charge -1, SMILES CCCCC1=NC(Cl)=C(CO)N1CC1=CC=C(C2=CC=CC=C2C2=NN([C@@H]3O[C@H](C(=O)[O-])[C@@H](O)[C@H](O)[C@H]3O)N=N2)C=C1

The same reaction in each source database:
- VMH LSTNM7TDhc: Losartan-N2-glucuronide / Losartan-M7 [extracellular] => Losartan-N2-glucuronide / Losartan-M7 [cytosol]
- VMH LSTNM7itr: Losartan-N2-glucuronide / Losartan-M7 [endoplasmic reticulum] => Losartan-N2-glucuronide / Losartan-M7 [cytosol]
- VMH LSTNM7t: Losartan-N2-glucuronide / Losartan-M7 [extracellular] => Losartan-N2-glucuronide / Losartan-M7 [cytosol]
- VMH LSTNM7tex: Losartan-N2-glucuronide / Losartan-M7 [extracellular] => Losartan-N2-glucuronide / Losartan-M7 [periplasm]
